Curated chemical-gene interactions, Comparative Toxicogenomics Database
Organism: Ovis aries

The compound results in increased expression of mRNA:
- BAX, BCL2L1, CASP3, CYP11A1, CYP17A1, ESR1, FSHR, HSD3B1, PGR, STAR (PMID 38578078)

The compound affects the expression of mRNA:
- ESR2, HSD17B2 (PMID 38578078)

The compound results in decreased expression of mRNA:
- CYP19 (PMID 38578078)

Interactions in context:
- [the compound co-treated with daidzein] inhibits the reaction [ABCG2 protein results in increased transport of Nitrofurantoin] (PMID 19754918)

Effects on cell and tissue processes:
- the compound results in increased cell death, in Granulosa Cells, Cells, Cultured (PMID 38578078)
- the compound affects cellular metabolic process, in Granulosa Cells, Cells, Cultured (PMID 38578078)
- the compound affects estrogen metabolic process, in Granulosa Cells, Cells, Cultured (PMID 38578078)
- [the compound affects estrogen metabolic process] which results in increased abundance of Estradiol, in Granulosa Cells, Cells, Cultured (PMID 38578078)
- the compound affects lipid oxidation, in Granulosa Cells, Cells, Cultured (PMID 38578078)
- [the compound affects lipid oxidation] which results in increased abundance of Malondialdehyde, in Granulosa Cells, Cells, Cultured (PMID 38578078)
- the compound affects progesterone metabolic process, in Granulosa Cells, Cells, Cultured (PMID 38578078)
- [the compound affects progesterone metabolic process] which results in increased abundance of Progesterone, in Granulosa Cells, Cells, Cultured (PMID 38578078)
- the compound affects reactive oxygen species metabolic process, in Granulosa Cells, Cells, Cultured (PMID 38578078)
- [the compound affects reactive oxygen species metabolic process] which results in increased abundance of Reactive Oxygen Species, in Granulosa Cells, Cells, Cultured (PMID 38578078)

Compound: Genistein (MeSH D019833)
